Causal activity model. Organism: Danio rerio.

1. activity of tlx1 [mutant phenotype: PMID 31678534]
   is causally upstream of or within spleen development [mutant phenotype: PMID 31678534]
Other statements:
- molecular_function
- spleen development
- tlx1

Gene products: tlx1

Model: spleen development enabled by tlx1 (D.rerio)